Ren1 and Ren2
GO-CAM causal activity model. Organism: Mus musculus.
Deletion of Ren2 causes increased blood pressure because Ren2 functions tonically to inhibit the expression of Ren1. Increasing Ren1 results in increased blood pressure.

Activities:
1. activity of Ren2 [PMID 27754863]
   is causally upstream of or within, negative effect (-) step 2 (gene expression) [PMID 27754863]

2. gene expression
   input: Ren1 [PMID 27754863]
   occurs in: brain [PMID 27754863]

3. activity of Ren1 [PMID 27754863]
   is causally upstream of or within, positive effect (+) regulation of blood pressure [PMID 27754863]

Gene products: Ren1, Ren2